Organism: Homo sapiens
Source: DisGeNet, disease

Members (11):
- BCL11A, CNTNAP2, DPYD, ERF, FOXP2, GRIN2A, KCNA2, NRXN1, PTEN, SETBP1, SHANK3

Category: Auditory Processing Disorder, Central